MNXR178395: RXN0-269.c

Reaction: 3',5'-cyclic AMP (MNXM243) + PC00004 (MNXM588805) = CPLX0-226 (MNXM507118)
Not balanced or not checked.
Compounds:
- 3',5'-cyclic AMP (MNXM243; chebi:58165), C10H11N5O6P, charge -1, SMILES NC1=C2N=CN([C@@H]3O[C@@H]4COP(=O)([O-])O[C@H]4[C@H]3O)C2=NC=N1
- PC00004 (MNXM588805; seedM:cpd29439)
- CPLX0-226 (MNXM507118; seedM:cpd29109)

The same reaction in each source database:
- ModelSEED rxn28622 (RXN0-269.c): cAMP + PC00004 = CPLX0-226
